One subsystem of OptFlux repository model iAbaylyiV4, a genome-scale metabolic model of Acinetobacter baylyi ADP1: 1 reaction and 1 gene.
The model file names no subsystems; reactions are grouped by the subsystem or pathway that their identifiers have in BiGG, VMH, KEGG or MetaCyc, so a group may be only a fragment of its pathway.

- h+ + 2-c-methyl-d-erythritol-2,4-cyclodiphosphate <-> h2o + 1-hydroxy-2-methyl-2-(e)-butenyl 4-diphosphate in the cytosol. 1-hydroxy-2-methyl-2-(e)-butenyl 4-diphosphate synthase, encoded by ispG [ACIAD0561].

Subsystem: methylerythritol phosphate pathway II